TreR regulon
Thermotoga maritima MSB8, RegPrecise 3

Biological process: Trehalose utilization
Effector: Trehalose
Regulator family: ROK
Regulator locus tag: TM0393
Regulog: TreR - Thermotogales
Regulator type: Transcription factor
Regulation mode: repressor
Size: 2 genes in 1 operons
Method: comparative genomics reconstruction; positions are relative to the first gene's start codon

Regulated operons:
- treT-treR. Site: ATTAATTCAAGTTACGAATAAAT at -38 (score 6.1). Genes: treT (TM0392): Trehalose synthase, nucleoside diphosphate glucose dependent; treR (TM0393): Regulator of trehalose utilization TreR, ROK family.
